Organism: Homo sapiens
Source: HGNC, mainclass

Members (11):
1. ENOPH1, EPHX2, LHPP, NANP, PHOSPHO1, PHOSPHO2, PMM1, PMM2, PNKP, PSPH, PUDP

Category: HAD Asp-based non-protein phosphatases